Genomic and transcriptomic features of central carbon metabolism in C
Genomic Foundation of Starch-to-Lipid Switch in Oleaginous Chlorella spp. Jianhua Fan, et al. Plant Physiol. 2015 Dec;169(4):2444-2461. PMC4677908, F6

Genomic and transcriptomic features of central carbon metabolism in C. pyrenoidosa. Metabolic steps are represented by arrows. Dashed lines represent multiple metabolic steps. Boxes indicate those nodes where carbon skeletons from amino acid degradation feed into the pathway. Genes encoding the enzymes of these pathways are labeled in red. Up- or down-regulation of mRNA expression under heterotrophic growth (compared with heterotrophy 0 h, leftward arrows) and the heterotrophy to photoautotrophy transition (compared with heterotrophy 72 h, rightward arrows) based on mRNA-seq data are indicated with red upward arrows and green downward arrows, respectively. The full names of the corresponding genes are given in Supplemental Table S9.

Text mining of the figure suggests these Homo sapiens genes: RPE, TKT, PEPC, PC, ASNS, GSN
